iAM_Pc455: Transport, Lysosomal
Organism: Plasmodium cynomolgi strain B
3 reactions and 12 genes.
The model file names no subsystems; reactions are grouped by the subsystem or pathway that their identifiers have in BiGG, VMH, KEGG or MetaCyc, so a group may be only a fragment of its pathway.

1. V-Type ATPase, H+ Transporting, Lysosomal (ATPasel_1)
   ATP [cytosol] + H2O [cytosol] -> ADP [cytosol] + H+ [lysosome] + Phosphate [cytosol]
   Genes: PCYB_012040 and PCYB_031390 and PCYB_125030 and PCYB_074180 and PCYB_094560 and PCYB_123960 and PCYB_141610 and PCYB_102260 and PCYB_112590 and PCYB_122170 and PCYB_021790 and PCYB_142140

2. Hydrogen peroxide lysosomal transport via diffusion (H2O2tly)
   Hydrogen peroxide [cytosol] <-> Hydrogen peroxide [lysosome]

3. H2O transport, lysosomal (H2Otly)
   H2O [cytosol] <-> H2O [lysosome]

Genes: PCYB_012040, PCYB_031390, PCYB_125030, PCYB_074180, PCYB_094560, PCYB_123960, PCYB_141610, PCYB_102260, PCYB_112590, PCYB_122170, PCYB_021790, PCYB_142140